znhit3 (ZFIN:ZDB-GENE-040426-1114)
Organism: Danio rerio
Type: Gene Ontology causal activity model

Annotated activities:
- znhit3 acts causally upstream of or within cerebellum development [mutant phenotype: PMID 28335020]